Organism: Homo sapiens

Regulation collected from pathway and interaction resources:
1. Transcription factors without a cited paper, each regulates transcription of [this gene product]: E2F1 [PAZAR, RegNetwork, TRED, DoRothEA confidence A]

Intercellular roles and location: intracellular

Target: ANKRD16
Identifier: Q6P6B7
Protein name: Ankyrin repeat domain-containing protein 16